Relations of Homo sapiens PRDX2 in Comparative Toxicogenomics Database, through Pathway Commons
This database curates links between chemicals and genes. Its gene-to-gene pairs are inferred by rule, often only because both genes are linked to the same chemical, so the cited papers may not show a direct effect.

PRDX2 changes the state of CASP3 [PMID 20347000]; PTK2 [PMID 20347000].
PRDX2 controls consumption of Arsenic [PMID 18682255].
PRDX2 controls expression of BAX [PMID 20347000]; BCL2 [PMID 20347000].
PRDX2 has its expression controlled by CFTR [PMID 33206642]; FGF2 [PMID 37664457]; INS [PMID 28628672]; PRDX4 [PMID 20446767].
PRDX2 has its state changed by AQP7 [PMID 11972053, 32406909]; AQP9 [PMID 11972053, 19341753, 32406909]; AS3MT [PMID 28537708, 32406909]; ATOX1 [PMID 15359738, 32278528]; ATP7A [PMID 11350187, 14985339, 15359738, 15467011, 15923132, 21336677 and 5 more]; ATP7B [PMID 15359738, 16549536, 24368744, 24522273, 32278528]; CLDN3 [PMID 15359738, 23053666]; CLDN4 [PMID 15359738, 23053666]; CTSL [PMID 23968587, 32406909]; GSTO1 [PMID 16930657, 32406909]; MTHFR [PMID 15359738, 24583748]; OGA; PNP [PMID 12928150, 19248796, 32406909]; SCO1 [PMID 15359738, 21563821]; SCO2 [PMID 15359738, 21563821, 23345593]; SELENBP1 [PMID 15359738, 23720494]; SLC31A1 [PMID 15359738, 25594011, 32278528]; SLC31A2 [PMID 15359738, 24522273]; SLCO1B1 [PMID 16479312, 32406909]; SMIM1 [PMID 15359738, 23720494].
PRDX2 is affected by (-)-epigallocatechin 3-gallate [PMID 31195006]; 1-chloro-2,4-dinitrobenzene [PMID 18789312]; 17beta-estradiol [PMID 23019147, 23373633, 24349563]; 2,2',4,4'-Tetrabromodiphenyl ether [PMID 37385330]; 3-isobutyl-1-methyl-7H-xanthine [PMID 28628672]; 4-vinylcyclohexene dioxide [PMID 37182589]; 5-aza-2'-deoxycytidine [PMID 19194470]; Bisphenol B [PMID 34186270]; Copper; Delta(9)-tetrahydrocannabinol [PMID 15454482]; Resveratrol [PMID 24802182]; Rosiglitazone [PMID 19556978]; S-(1,2-dichlorovinyl)-L-cysteine [PMID 36336211, 37544576]; SB 203580 [PMID 20347000]; Vitamin E [PMID 19244175]; arsenite(3-) [PMID 32406909]; asbestos [PMID 22537621]; azoxystrobin [PMID 33512557]; benzo[a]pyrene [PMID 17292933, 22228805, 23892563]; bisphenol A [PMID 20219716, 25181051, 30352284, 30903817, 34186270, 37567409]; bisphenol F [PMID 28628672, 34186270]; caffeine [PMID 31195006]; calycosin [PMID 24455688]; cerium trichloride [PMID 28954213]; cisplatin [PMID 27392435].
PRDX2 is affected by cocaine [PMID 17075605, 19393250]; colforsin daropate hydrochloride [PMID 36336211]; copper(II) oxide [PMID 25470785]; copper(II) sulfate [PMID 19549813]; cumene hydroperoxide [PMID 11295360]; cyclosporin A [PMID 20106945, 25562108]; cyfluthrin [PMID 31330490]; deltamethrin [PMID 23892563]; dexamethasone [PMID 28628672]; dicrotophos [PMID 28302478]; doxorubicin [PMID 29803840]; enzyme inhibitor [PMID 23301498]; formaldehyde [PMID 20347000, 27664576]; graphite [PMID 22157353]; hydrogen peroxide [PMID 9356316, 11295360, 23543738]; ibuprofen [PMID 18351690]; indometacin [PMID 28628672]; isotretinoin [PMID 20436886]; ivermectin [PMID 32959892]; lead diacetate [PMID 22839698]; lead(0) [PMID 19921347, 28903495]; ochratoxin A [PMID 29098329, 31276768]; paracetamol [PMID 17585979, 29067470, 33387578]; paraquat [PMID 11697128, 22996356]; picoxystrobin [PMID 33512557].
PRDX2 is affected by quartz [PMID 27917503]; quercetin [PMID 17292933, 22996356]; retinoid [PMID 28886987]; ribonucleotide; rotenone [PMID 33512557]; silicon dioxide [PMID 27917503]; sodium arsenite [PMID 12799770, 29207610, 34032870]; sodium dodecyl sulfate [PMID 31734321]; streptozocin; sunitinib [PMID 31533062]; temozolomide [PMID 31758290]; tert-butyl hydroperoxide [PMID 11295360, 14729362, 15336504]; triterpene [PMID 18422750]; troglitazone [PMID 19140230]; uranium atom [PMID 15672453]; valproic acid [PMID 23179753, 25979313, 28001369, 29154799]; zinc protoporphyrin [PMID 22839698].
PRDX2 is in a complex with G3BP1.